Organism: Brucella ovis (strain ATCC 25840 / 63/290 / NCTC 10512)

Sub-pathway: isopentenyl diphosphate from 1-deoxy-D-xylulose 5-phosphate
Step 2 of 6: Bifunctional enzyme IspD/IspF, gene ispDF (BOV_1078), UniProt A5VQP4, EC 2.7.7.60, 4.6.1.12
  2-C-methyl-D-erythritol 4-phosphate + CTP + H(+) = 4-CDP-2-C-methyl-D-erythritol + diphosphate [RHEA:13429]
  4-CDP-2-C-methyl-D-erythritol 2-phosphate = 2-C-methyl-D-erythritol 2,4-cyclic diphosphate + CMP [RHEA:23864]
  Cofactors: a divalent metal cation
  Function: Bifunctional enzyme that catalyzes the formation of 4-diphosphocytidyl-2-C-methyl-D-erythritol from CTP and 2-C-methyl-D-erythritol 4-phosphate (MEP) (IspD), and catalyzes the conversion of 4-diphosphocytidyl-2-C-methyl-D-erythritol 2-phosphate (CDP-ME2P) to 2-C-methyl-D-erythritol 2,4-cyclodiphosphate (ME-CPP) with a corresponding release of cytidine 5-monophosphate (CMP) (IspF).
  Evidence for the pathway: by sequence model
Step 4 of 6: Bifunctional enzyme IspD/IspF, gene ispDF (BOV_1078), UniProt A5VQP4, EC 2.7.7.60, 4.6.1.12
  2-C-methyl-D-erythritol 4-phosphate + CTP + H(+) = 4-CDP-2-C-methyl-D-erythritol + diphosphate [RHEA:13429]
  4-CDP-2-C-methyl-D-erythritol 2-phosphate = 2-C-methyl-D-erythritol 2,4-cyclic diphosphate + CMP [RHEA:23864]
  Cofactors: a divalent metal cation
  Function: Bifunctional enzyme that catalyzes the formation of 4-diphosphocytidyl-2-C-methyl-D-erythritol from CTP and 2-C-methyl-D-erythritol 4-phosphate (MEP) (IspD), and catalyzes the conversion of 4-diphosphocytidyl-2-C-methyl-D-erythritol 2-phosphate (CDP-ME2P) to 2-C-methyl-D-erythritol 2,4-cyclodiphosphate (ME-CPP) with a corresponding release of cytidine 5-monophosphate (CMP) (IspF).
  Evidence for the pathway: by sequence model

Pathway: isopentenyl diphosphate biosynthesis via DXP pathway (isoprenoid biosynthesis) in Brucella ovis (strain ATCC 25840 / 63/290 / NCTC 10512).
